Curated chemical-gene interactions, Comparative Toxicogenomics Database
Organism: Homo sapiens

Interactions in context:
- the compound inhibits the reaction [[benzyloxycarbonylleucyl-leucyl-leucine aldehyde co-treated with Nocodazole] results in increased phosphorylation of AURKA protein] (PMID 24976383)

Effects on cell and tissue processes:
- the compound results in decreased positive regulation of microtubule polymerization, in Colon, Cell Line, Tumor (PMID 24976383)

Compound: MLN8054 (MeSH C518940)
